Possible Homo sapiens genes, matched automatically to the figure's text: SHE, GRB2, DOCK2, TIAM1, ITK, CDC42, RHOA, CRK, TLR2, TLR6, TOLLIP, TIRAP, FADD, LBP, MYD88, CD14, TAB2, TLR4, IRAK4, IRAK1, TRAF6

Caption: The figure shows the activation pathway for cytokine production, including the steps of receptor activation, gene transcription, and cytokine production. Red stars show where CHUK, IRAK1, and NFƙB1 play their role (KEGG Pathway).
Paper: The Attenuating Effects of 1,2,3,4,6 Penta-O-Galloyl-β-D-Glucose on Pro-Inflammatory Responses of LPS/IFNγ-activated BV-2 Microglial Cells through NFƙB and MAPK Signaling Pathways. Patricia Mendonca, et al. J Neuroimmunol. 2018 Nov 15;324:43-53. PMC6245951, Figure 7:
Pathway figure: Attenuating Effects of 1,2,3,4,6 Penta-O-Galloyl-Beta-D-Glucose on Pro-Inflammatory Responses of LPS/IFNGamma-activated BV-2 Microglial Cells through NFƙB and MAPK Signaling Pathways
